GPR3 (Homo sapiens): relations recorded in Comparative Toxicogenomics Database
Pathway Commons computed the links between genes from records about chemicals. Many just mean that two genes share a chemical or a treatment in the cited papers.

GPR3 has its expression controlled by TGFB1 [PMID 30165855].
GPR3 is affected by 17beta-estradiol [PMID 30165855, 31614463]; 2-palmitoylglycerol [PMID 37199045]; CGP 52608 [PMID 28238834]; Lactic Acid [PMID 30851411]; N(alpha)-methyl-L-tryptophan [PMID 31054353]; N-methyl-4-phenylpyridinium [PMID 24810058]; Resveratrol [PMID 23557933]; all-trans-retinoic acid [PMID 33167477]; aristolochic acid A [PMID 33212167]; benzo[a]pyrene [PMID 27901495]; cisplatin [PMID 27392435]; dicrotophos [PMID 28302478]; formaldehyde [PMID 28937961]; iron dichloride [PMID 35984750]; leflunomide [PMID 28988120]; methylisothiazolinone [PMID 31629900]; phorbol 13-acetate 12-myristate [PMID 31068361]; sodium arsenite [PMID 28589171, 34032870, 37682722]; sulforaphane [PMID 31838189]; tris(2-butoxyethyl) phosphate [PMID 29024780]; valproic acid [PMID 25979313].
GPR3 is in a complex with RORA.